One subsystem of iCBG21FR (BioModels MODEL2102050001), a genome-scale metabolic model of Corynebacterium glutamicum ATCC 13032: 23 reactions and 17 genes.

- ATP + 2 D-Alanine <-> ADP + H+ + D-Alanyl-D-alanine + Phosphate in the cytosol. D-alanine-D-alanine ligase (reversible) (EC 6.3.2.4), encoded by lcl_NC_006958_1_prot_WP_011014285_1_1278.
- ATP + D-Alanyl-D-alanine + UDP-N-acetylmuramoyl-L-alanyl-D-gamma-glutamyl-meso-2,6-diaminopimelate -> H+ + ADP + Phosphate + UDP-N-acetylmuramoyl-L-alanyl-D-glutamyl-meso-2,6-diaminopimeloyl-D-alanyl-D-alanine in the cytosol. UDP-N-acetylmuramoyl-L-alanyl-D-glutamyl-meso-2,6-diaminopimeloyl-D-alanyl-D-alanine synthetase (EC 6.3.2.10), encoded by lcl_NC_006958_1_prot_WP_011014925_1_2055.
- Undecaprenyl phosphate + UDP-N-acetylmuramoyl-L-alanyl-D-glutamyl-meso-2,6-diaminopimeloyl-D-alanyl-D-alanine -> Undecaprenyl-diphospho-N-acetylmuramoyl-L-alanyl-D-glutamyl-meso-2,6-diaminopimeloyl-D-alanyl-D-alanine + UMP in the cytosol. Phospho-N-acetylmuramoyl-pentapeptide-transferase (meso-2,6-diaminopimelate) (EC 2.7.8.13), encoded by lcl_NC_006958_1_prot_WP_011014924_1_2054.
- Undecaprenyl-diphospho-N-acetylmuramoyl-L-alanyl-D-glutamyl-meso-2,6-diaminopimeloyl-D-alanyl-D-alanine + UDP-N-acetyl-D-glucosamine -> Undecaprenyl-diphospho-N-acetylmuramoyl-(N-acetylglucosamine)-L-ala-D-glu-meso-2,6-diaminopimeloyl-D-ala-D-ala + H+ + UDP in the cytosol. UDP-N-acetylglucosamine-N-acetylmuramyl-(pentapeptide)pyrophosphoryl-undecaprenol N-acetylglucosamine transferase (EC 2.4.1.227), encoded by lcl_NC_006958_1_prot_WP_003860372_1_2051.
- Two linked disacharide pentapeptide murein units (uncrosslinked, middle of chain) -> D-Alanine + Two disacharide linked murein units, pentapeptide crosslinked tetrapeptide (A2pm->D-ala) (middle of chain) in the periplasm. Murein crosslinking transpeptidase 1A:(A2pm->D-ala) (periplasm), encoded by lcl_NC_006958_1_prot_WP_011013342_1_44 or lcl_NC_006958_1_prot_WP_011013529_1_276.
- H2O + Two disacharide linked murein units, pentapeptide crosslinked tetrapeptide (A2pm->D-ala) (middle of chain) -> D-Alanine + Two disacharide linked murein units, tetrapeptide corsslinked tetrapeptide (A2pm->D-ala) (middle of chain) in the periplasm. Murein D,D-carboxypeptidase (murein5px4p) (periplasm) (EC 3.4.16.4), encoded by lcl_NC_006958_1_prot_WP_011015319_1_2574.
- H2O + Two disacharide linked murein units, tetrapeptide corsslinked tetrapeptide (A2pm->D-ala) (middle of chain) -> Two linked disacharide tetrapeptide murein units (uncrosslinked, middle of chain) in the periplasm. Murein D,D-endopeptidase (murein4px4p) (periplasm), encoded by lcl_NC_006958_1_prot_WP_011015319_1_2574.
- H2O + Two disacharide linked murein units, pentapeptide crosslinked tetrapeptide (A2pm->D-ala) (middle of chain) -> Two linked disacharide pentapeptide and tetrapeptide murein units (uncrosslinked, middle of chain) in the periplasm. Murein D,D-endopeptidase (murein5px4p) (periplasm), encoded by lcl_NC_006958_1_prot_WP_011015319_1_2574.
- H2O + Two linked disacharide pentapeptide and tetrapeptide murein units (uncrosslinked, middle of chain) -> D-Alanine + Two linked disacharide tetrapeptide murein units (uncrosslinked, middle of chain) in the periplasm. Murein D,D-carboxypeptidase (murein5p4p) (periplasm) (EC 3.4.16.4), encoded by lcl_NC_006958_1_prot_WP_011015319_1_2574.
- Two linked disacharide pentapeptide murein units (uncrosslinked, middle of chain) -> D-Alanyl-D-alanine + Two disacharide linked murein units, pentapeptide corsslinked tripeptide (A2pm->A2pm) (middle of chain) in the periplasm. Murein crosslinking transpeptidase 1B:(A2pm->A2pm) (periplasm), encoded by lcl_NC_006958_1_prot_WP_011013342_1_44 or lcl_NC_006958_1_prot_WP_011013529_1_276.
- Three linked disacharide pentapeptide murein units (uncrosslinked, middle of chain) -> Three disacharide linked murein units (pentapeptide crosslinked tetrapeptide (A2pm->D-ala) tetrapeptide corsslinked tetrapeptide (A2pm->D-ala)) (middle of chain) + 2 D-Alanine in the periplasm. Murein crosslinking transpeptidase 1A:(A2pm->D-ala) (periplasm), encoded by lcl_NC_006958_1_prot_WP_011013342_1_44 or lcl_NC_006958_1_prot_WP_011013529_1_276.
- H2O + Three disacharide linked murein units (pentapeptide crosslinked tetrapeptide (A2pm->D-ala) tetrapeptide corsslinked tetrapeptide (A2pm->D-ala)) (middle of chain) -> Three disacharide linked murein units (tetrapeptide crosslinked tetrapeptide (A2pm->D-ala) & tetrapeptide corsslinked tetrapeptide (A2pm->D-ala)) (middle of chain) + D-Alanine in the periplasm. Murein D,D-carboxypeptidase (murein5px4px4p) (periplasm) (EC 3.4.16.4), encoded by lcl_NC_006958_1_prot_WP_011015319_1_2574.
- H2O + Three disacharide linked murein units (tetrapeptide crosslinked tetrapeptide (A2pm->D-ala) & tetrapeptide corsslinked tetrapeptide (A2pm->D-ala)) (middle of chain) -> Three disacharide linked murein units (tetrapeptide crosslinked tetrapeptide (A2pm->D-ala), one uncrosslinked tetrapaptide) (middle of chain) in the periplasm. Murein D,D-endopeptidase (murein4px4px4p) (periplasm), encoded by lcl_NC_006958_1_prot_WP_011015319_1_2574.
- H2O + Two linked disacharide pentapeptide murein units (uncrosslinked, middle of chain) -> Two linked disacharide pentapeptide and tetrapeptide murein units (uncrosslinked, middle of chain) + D-Alanine in the periplasm. Murein D,D-carboxypeptidase (murein5p5p) (periplasm) (EC 3.4.16.4), encoded by lcl_NC_006958_1_prot_WP_011015319_1_2574.
- H2O + Two linked disacharide pentapeptide and tripeptide murein units (uncrosslinked, middle of chain) -> D-Alanine + Two linked disacharide tetrapeptide and tripeptide murein units (uncrosslinked, middle of chain) in the periplasm. Murein D,D-carboxypeptidase (murein5p3p) (periplasm) (EC 3.4.16.4), encoded by lcl_NC_006958_1_prot_WP_011015319_1_2574.
- Phosphoenolpyruvate + UDP-N-acetyl-D-glucosamine -> Phosphate + UDP-N-acetyl-3-O-(1-carboxyvinyl)-D-glucosamine in the cytosol. UDP-N-acetylglucosamine 1-carboxyvinyltransferase (EC 2.5.1.7), encoded by lcl_NC_006958_1_prot_WP_011013592_1_347 or lcl_NC_006958_1_prot_WP_011015212_1_2437.
- H+ + UDP-N-acetyl-3-O-(1-carboxyvinyl)-D-glucosamine + NADPH -> UDP-N-acetylmuramate + NADP+ in the cytosol. UDP-N-acetylenolpyruvoylglucosamine reductase (EC 1.3.1.98), encoded by lcl_NC_006958_1_prot_WP_003855492_1_388 or lcl_NC_006958_1_prot_WP_011013593_1_348.
- ATP + L-Alanine + UDP-N-acetylmuramate -> Phosphate + H+ + UDP-N-acetylmuramoyl-L-alanine + ADP in the cytosol. UDP-N-acetylmuramoyl-L-alanine synthetase (EC 6.3.2.8), encoded by lcl_NC_006958_1_prot_WP_011014921_1_2050.
- ATP + D-Glutamate + UDP-N-acetylmuramoyl-L-alanine -> UDP-N-acetylmuramoyl-L-alanyl-D-glutamate + Phosphate + H+ + ADP in the cytosol. UDP-N-acetylmuramoyl-L-alanyl-D-glutamate synthetase (EC 6.3.2.9), encoded by lcl_NC_006958_1_prot_WP_011014923_1_2053.
- ATP + UDP-N-acetylmuramoyl-L-alanyl-D-glutamate + Meso-2,6-Diaminoheptanedioate -> UDP-N-acetylmuramoyl-L-alanyl-D-gamma-glutamyl-meso-2,6-diaminopimelate + Phosphate + H+ + ADP in the cytosol. UDP-N-acetylmuramoyl-L-alanyl-D-glutamyl-meso-2,6-diaminopimelate synthetase (EC 6.3.2.13), encoded by lcl_NC_006958_1_prot_WP_003856539_1_2056 or lcl_NC_006958_1_prot_WP_011013502_1_246.
- Isopentenyl diphosphate + All trans Decaprenyl diphosphate -> Undecaprenyl diphosphate + Diphosphate in the cytosol. Undecaprenyl-diphosphate synthase, encoded by lcl_NC_006958_1_prot_WP_011015010_1_2167.
- Undecaprenyl diphosphate + H2O -> Undecaprenyl phosphate + Phosphate + H+ in the cytosol. Undecaprenyl-diphosphatase, encoded by lcl_NC_006958_1_prot_WP_003856127_1_1475.
- Isopentenyl diphosphate + (E,E,E,E,E,E,E,Z,Z) Decaprenyl diphosphate -> Undecaprenyl diphosphate + Diphosphate in the cytosol. UDPDPS2, encoded by lcl_NC_006958_1_prot_WP_011015010_1_2167.

Subsystem: G cgb00550